A compound

Properties:
- Formula: C3H5O2R

Reactions:
- ATP + this compound + CoA <=> AMP + Diphosphate + Medium-chain acyl-CoA (R00389, EC 6.2.1.2)
- ATP + this compound + Acyl-carrier protein <=> AMP + Diphosphate + Medium-chain acyl-[acyl-carrier protein] (R12148, EC 6.2.1.47)

Name of this compound: Medium-chain fatty acid
KEGG compound C21925

Comment:
- Generic compound in reaction hierarchy

Cross-references:
- PubChem: 376218958
